Identification of DEGs in the carbon metabolic pathway and NR biosynthesis pathway, and differentially accumulated metabolites
Simultaneous Knockout of Tk1‐SST and Tk1‐FFT via CRISPR/Cas9 Enhances the Natural Rubber Accumulation in Taraxacum kok‐saghyz
. Bi Qin, et al. Plant Biotechnol J. 2025 Dec;23(12). PMC12665083, F6

Identification of DEGs in the carbon metabolic pathway and NR biosynthesis pathway, and differentially accumulated metabolites. (a) The schematic of the carbon metabolic pathway and NR biosynthesis pathway and expressions of DEGs encoding structural enzymes of these pathways, sugar signalling and transport in 1‐sst1‐fft and WT. Expression levels for each gene in 1‐sst1‐fft and WT were shown by heatmap using FPKM. Each value represents the mean of three biological replicates. FPKM, fragments per kilobase of transcript per million fragments mapped. (b) Heatmaps of carbohydrate accumulation in the roots of 1‐sst1‐fft and WT. Three biological replicates of 1‐sst1‐fft mutants (sf‐1, sf‐2 and sf‐3) and WT (WT‐1, WT‐2 and WT‐3) plants at ~200 DAC were used for analysis. The normalised signal intensities of sugar contents (unit variance scaling) were visualised as a colour spectrum and presented as heatmaps using hierarchical cluster analysis. Upregulated sugars are indicated by red asterisks, and downregulated sugars are indicated by blue asterisks. Ribose: D‐ribose; GlcNAc: 2‐Ace‐2‐Deo‐D‐glucosamine; Raf: Raffinose; Fru: Fructose; Cel: Cellobiose; Suc: Sucrose; Lac: Lactose. (c) Heatmaps of differentially accumulated terpenoids in the roots of 1‐sst1‐fft mutants and WT. Differentially accumulated metabolites were determined by VIP > 1, fold change ≥ 3, and p < 0.01. Monoterpenoids, sesquiterpenoids, diterpenoids, triterpenes and terpenes are highlighted in blue, green, yellow, orange and black font, respectively
